UDP-N-acetylgalactosamine biosynthesis
Saccharomyces cerevisiae pathway, WikiPathways WP159
Classified as: classic metabolic pathway; hexosamine biosynthetic pathway

UDP-N-acetyl-D-glucosamine (UDP-GlcNAc) is a sugar nucleotide utilized for the biosynthesis of chitin, a major structural polysaccharide in the yeast cell wall. UDP-GlcNAc also provides GlcNAc moieties for N-linked glycosylation of proteins and for the biosynthesis of glycosylphosphatidylinositol (GPI), a lipid anchor involved in tethering proteins to the cell membrane. Synthesis of UDP-GlcNAc is an essential process in S. cerevisiae; conditional depletion of several of the enzymes in the pathway (Gna1p, Pcm1p, Qri1p) results in aberrant cell morphology and increased cell lysis.

In S. cerevisiae, UDP-GlcNAc is synthesized in four steps from fructose-6-phosphate (F6P). First, F6P is converted to glucosamine-6-phosphate (GlcN6P) by glutamine:fructose-6-phosphate amidotransferase (GFAT). Second, GlcN6P is N-acetylated by GlcN6P acetyltransferase (Gna1p). This forms GlcNAc-6-P, which in the third step of the pathway is isomerized to GlcNAc-1-P by phosphoacetylglucosamine mutase (Pcm1p). Finally, GlcNAc-1-P is condensed with UTP via UDP-GlcNAc pyrophosphorylase (Qri1p), yielding UDP-GlcNAc. The UDP-GlcNAc biosynthesis pathway described in yeast occurs similarly in other eukaryotes, however in the bacterial pathway GlcN-6-P is initially isomerized to GlcN-1-P prior to N-acetylation.

Description from YeastPathways.

Interactions (the order is not curated; it follows the arrows of the diagram):
1. fructose-6-phosphate + L-glutamine is converted to D-glucosamine-6-phosphate + L-glutamate (catalysed by GFA1)
2. D-glucosamine-6-phosphate + acetyl-CoA is converted to N-acetyl-D-glucosamine-6-phosphate + (Coenzyme A, H⁺) (catalysed by GNA1)
3. N-acetyl-D-glucosamine-6-phosphate is converted to N-acetyl-glucosamine-1-phosphate (catalysed by PCM1)
4. N-acetyl-glucosamine-1-phosphate + (UTP, H⁺) is converted to UDP-N-acetyl-α-D-glucosamine + pyrophosphate (catalysed by QRI1)
5. UDP-N-acetyl-α-D-glucosamine leads to [chitin biosynthesis]

Genes and proteins (4): GNA1, GFA1, QRI1, PCM1

Metabolites: UDP-N-acetyl-α-D-glucosamine (ChEBI 57705), UTP (ChEBI 46398), Coenzyme A (CAS 64885-97-8), acetyl-CoA (CAS 72-89-9), pyrophosphate (CAS 2466-09-3), N-acetyl-glucosamine-1-phosphate (CAS 73495-12-2), L-glutamate (CAS 56-86-0), D-glucosamine-6-phosphate (CAS 3616-42-0), L-glutamine (CAS 56-85-9), N-acetyl-D-glucosamine-6-phosphate (CAS 73495-12-2), fructose-6-phosphate (CAS 643-13-0), H⁺ (ChEBI 15378)

Linked pathways: chitin biosynthesis
References:
- UDP-N-acetylglucosamine biosynthesis YeastPathways. URL https://pathway.yeastgenome.org/YEAST/NEW-IMAGE?type=PATHWAY&object=UDPNAGSYN-YEAST-PWY
- Orlean P (2012) Architecture and biosynthesis of the Saccharomyces cerevisiae cell wall. Genetics. PMID 23135325
- Milewski S et al. (2006) Enzymes of UDP-GlcNAc biosynthesis in yeast. Yeast. PMID 16408321
- Mio T et al. (1999) Saccharomyces cerevisiae GNA1, an essential gene encoding a novel acetyltransferase involved in UDP-N-acetylglucosamine synthesis. J Biol Chem. PMID 9867860